MNXR187015: reaction in the MetaNetX namespace

Reaction: leukotriene A4 (MNXM1371766) + a reduced two electron carrier (MNXM36) + O2 (MNXM735438) = lipoxin B4 (MNXM727336) + Acceptor (MNXM8975)
Not balanced or not checked.

The same reaction in each source database:
- ModelSEED rxn46686: O2 + LTA4 + Donor-H2 = LXB4 + Acceptor
